ThdH, Flavin-dependent halogenase (MITE MITE0000433; uniprot UPI0000EA332E, genpept ANW12118.1)

Organism: Streptomyces albogriseolus
Cluster: thienodolin (MIBiG BGC0001374)
Cofactors: FAD
Auxiliary enzymes: ThdF (Flavin reductase)
Synonyme: ThaL. Regioselective halogenation of tryptophan in the thienodolin pathway.

Reaction 1: halogenation. ThdH catalyzes regioselective chlorination of L-tryptophan at the C6 position of its indole ring during the biosynthesis of thienodolin. Lysine activates HOCl, which attacks L-tryptophan to form a Wheland intermediate. Aromaticity is restored through deprotonation by a glutamate residue, yielding 6-chloro-L-tryptophan.
  N[C@@H](Cc1c[nH]c2ccccc12)C(=O)O => N[C@@H](Cc1c[nH]c2cc(Cl)ccc12)C(=O)O (Tryptophan 6-halogenase ThdH, could catalyze the regioselective chlorination, as well as bromination, of tryptophan to form 6-chlorotryptophan and 6-bromotryptophan which leds to the production of thienodolin and 6-bromothienodolin, respectively.) [intermediate]
  reaction SMARTS: [#7:1]\[#6@:2](-[#6:13](-[#8:15])=[#8:14])-[#6:3]-[#6:4]1:[#6:8]2:[#6:9]:[#6:10]:[#6:11]:[#6:12]:[#6:7]:2:[#7:6]:[#6:5]:1>>[#7:1]\[#6@:2](-[#6:13](-[#8:15])=[#8:14])-[#6:3]-[#6:4]1:[#6:8]2:[#6:9]:[#6:10]:[#6:11](-[Cl]):[#6:12]:[#6:7]:2:[#7:6]:[#6:5]:1
  evidence: Heterologous expression, In vitro assay, Knock-out studies, Site-directed mutagenesis; doi:10.1002/cbic.201400016, doi:10.1074/jbc.RA120.016004
Reaction 2: halogenation. Lysine activates HOBr, which attacks L-tryptophan to form a Wheland intermediate. Aromaticity is restored through deprotonation by a glutamate residue, yielding 6-bromo-L-tryptophan.
  N[C@@H](Cc1c[nH]c2ccccc12)C(=O)O => N[C@@H](Cc1c[nH]c2cc(Br)ccc12)C(=O)O (Brominates L-tryptophan on C6 to 6-bromo-L-tryptophan)
  reaction SMARTS: [#7:1]\[#6@:2](-[#6:13](-[#8:15])=[#8:14])-[#6:3]-[#6:4]1:[#6:8]2:[#6:9]:[#6:10]:[#6:11]:[#6:12]:[#6:7]:2:[#7:6]:[#6:5]:1>>[#7:1]\[#6@:2](-[#6:13](-[#8:15])=[#8:14])-[#6:3]-[#6:4]1:[#6:8]2:[#6:9]:[#6:10]:[#6:11](-Br):[#6:12]:[#6:7]:2:[#7:6]:[#6:5]:1
  evidence: Heterologous expression, In vitro assay, Knock-out studies; doi:10.1002/cbic.201400016
Reaction 3: halogenation. Bromination of various L-tryptophan derivates and aminosubstituent L-tryptophan derivates
  N[C@@H](Cc1c[nH]c2ccccc12)C(=O)NCC(=O)NCC(=O)NCC(=O)O => N[C@@H](Cc1c[nH]c2cc(Br)ccc12)C(=O)NCC(=O)NCC(=O)NCC(=O)O (Bromination of H-D-Trp-Gly-Gly-Gly-NH2 to H-D-BrTrp-Gly-Gly-Gly-NH2)
  reaction SMARTS: [#7:1]\[#6@:2](-[#6:13](-[#7:15])=[#8:14])-[#6:3]-[#6:4]1:[#6:8]2:[#6:9]:[#6:10]:[#6:11]:[#6:12]:[#6:7]:2:[#7:6]:[#6:5]:1>>[#7:1]\[#6@:2](-[#6:13](-[#7:15])=[#8:14])-[#6:3]-[#6:4]1:[#6:8]2:[#6:9]:[#6:10]:[#6:11](-Br):[#6:12]:[#6:7]:2:[#7:6]:[#6:5]:1
  evidence: Heterologous expression, In vitro assay; doi:10.1002/cbic.202200569

References: doi:10.1002/cbic.201400016, doi:10.1002/anie.7072895, doi:10.1074/jbc.RA120.016004, doi:10.1002/cbic.202200569